Candidate Homo sapiens genes, from OCR of the figure and alias matching: MYD88, IRAK4, SYK, IRF5, NOD2, TRAF6, CARD9, IRAK1, PTMS, AKT2, TLR4, TLR7, TLR8, TLR9, AN

Caption: A schematic representation of the proposed mechanisms of IRF5 activation. The stimulation of toll‐like receptors (TLRs) on cell membranes by pathogen‐derived products or RIG‐I‐like receptors (RLRs) in the cytosol by viral PAMPs trigger signalling cascades. IRAK4 regulates the TLR/MyD88 response via TAK1 and IKKβ. Interferon regulatory factor 5 (IRF5) is activated from its latent state by post‐translational modifications that include ubiquitination by the ubiquitin ligase TRAF6 and phosphorylation by IKKβ. These modifications trigger IRF5 homodimerization, translocation to the nucleus and binding to gene promoters along with coactivator proteins (p300). Alternatively, DNA damage agents (CPT) can induce IRF5 phosphorylation and transcriptional activation. Another model proposes that the Dectin‐1‐induced IFN‐B production is mediated by a Syk‐Card9‐IRF5‐dependent pathway. In another model, IRF5 interacts with the COP9 signalosome (CSN). Upon stimulation with agonists such as TRAIL, an unknown kinase phosphorylates IRF5 which leads to its dissociation from CSN. Loss of the CSN–IRF5 interaction leads to K48‐linked ubiquitination of IRF5 and degradation by the ubiquitin–proteasome pathway. Some activated IRF5 migrates to the nucleus and activates target genes. An alternative model suggests that upon NOD2 stimulation IRF5 associates with RIP2, IRAK1, TRAF6 and IKKb to increase glycolysis through Akt2 activation.
Paper: Advances and challenges in targeting IRF5, a key regulator of inflammation. Hannah Almuttaqi, et al. FEBS J. 2019 May;286(9):1624-1637. PMC6563445, F2
Pathway figure: The proposed mechanisms of IRF5 activation
